RHEA:10288: L-rhamnono-1,4-lactonase

Enzyme classification: EC 3.1.1.65, L-rhamnono-1,4-lactonase
Equation: L-rhamnono-1,4-lactone + H2O = L-rhamnonate + H(+)
Left side:
- L-rhamnono-1,4-lactone: CHEBI:17937; formula C6H10O5, charge 0; SMILES C[C@H](O)[C@@H]1OC(=O)[C@H](O)[C@@H]1O
- H2O [water]: CHEBI:15377; formula H2O, charge 0; SMILES O
Right side:
- L-rhamnonate: CHEBI:58118; formula C6H11O6, charge -1; SMILES C[C@H](O)[C@H](O)[C@@H](O)[C@@H](O)C(=O)[O-]
- H(+) [hydron]: CHEBI:15378; formula H, charge 1; SMILES [H+]
Reaction SMILES (left to right): [H][C@@]1([C@H](C)O)OC(=O)[C@H](O)[C@@H]1O.[H]O[H]>>C[C@H](O)[C@H](O)[C@@H](O)[C@@H](O)C(=O)[O-].[H+]
Status: approved, chemically balanced.
Gene Ontology function: GO:0050033 L-rhamnono-1,4-lactonase activity
Cross-references: MetaCyc L-RHAMNONO-14-LACTONASE-RXN; KEGG R03772

Enzymes curated in Swiss-Prot (1 proteins, 1 organisms):
- Scheffersomyces stipitis (strain ATCC 58785 / CBS 6054 / NBRC 10063 / NRRL Y-11545) (Yeast) (Pichia stipitis): LRA2, L-rhamnono-gamma-lactonase (A3LZU8; experimental; PMID:18505728)

Literature: PMID:18505728
